5-iminodaunorubicin
Mus musculus, Comparative Toxicogenomics Database, MeSH C018979

Effects on cell and tissue processes:
- 5-iminodaunorubicin results in decreased membrane lipid catabolic process, in Heart, Microsomes (PMID 6411900)
- 5-iminodaunorubicin results in decreased membrane lipid catabolic process, in Liver, Microsomes (PMID 6411900)
